Operon: Periplasmic Binding Protein Inner Membrane Protein Controlled by araC (SMP0002198, PW002266)

Organism: Escherichia coli
Category: Protein Pathway / Gene Regulatory; Transport/Degradation; Cellular Response

Summary:
The araFGH operon in E. coli contains three genes that encode the proteins that make up an ABC transporter complex involved in the transport of arabinose into the cell. The operon can be activated by the cAMP-activated global transcriptional regulator CRP (CAP), which in turn is activated by the binding of cAMP to the protein. Activated CRP can bind to DNA upstream of the promoter, and can interacrt with RNA polymerase, activating transcription of the operon. The binding of cAMP occurs when the levels are high, typically in instances where glucose is lacking in the cell. The operon can also be activated by the binding of the AraC family transcriptional regulator. AraC is activated in the presence of alpha-L-arabinopyranose, which binds to the protein and allows it to bind more strongly to its binding sites upstream of the CRP binding site. In this operon, AraC can bind in four different locations, and allow the operon to be transcribed. The first gene in the operon, araF, encodes an L-arabinose-binding periplasmic protein, which is one of the five subunits making up the arabinose transporter complex. The second gene, araG, encodes the arabinose import ATP-binding protein AraG, which is likely responsible for the ATP coupling involved in the transport of arabinose. Two AraG subunits are involved in the transporter complex. The final gene, araH, encodes the L-arabinose transport system permease protein AraH, which is likely involved in the translocation of arabinose across the cell membrane. Two AraH subunits are involved in the transporter complex.

Proteins:
DNA-directed RNA polymerase subunit beta (rpoB, P0A8V2); DNA-directed RNA polymerase subunit beta' (rpoC, P0A8T7); cAMP-activated global transcriptional regulator CRP (crp, P0ACJ8); RNA polymerase, sigma 70 (sigma D) factor (rpoD, P00579); DNA-directed RNA polymerase subunit alpha (rpoA, P0A7Z4)

Steps:
1. CRP-cAMP DNA-binding transcriptional dual regulator (crp) => CRP-cAMP DNA-binding transcriptional dual regulator (crp) (the change is not specified)
2. RNA polymerase sigma 70 (rpoC, rpoB, rpoA, rpoD) => RNA polymerase sigma 70 (rpoC, rpoB, rpoA, rpoD) (the change is not specified)
3. RNA polymerase sigma 70 (rpoC, rpoB, rpoA, rpoD) => Promoter + RNA polymerase sigma 70 (rpoC, rpoB, rpoA, rpoD)

References:
PMID 2231717, PMID 9409145, PMID 1400237, PMID 2445996, PMID 9097040, PMID 9278503, PMID 6280141, PMID 6280140, PMID 7019009, PMID 7008027, PMID 6283093